Category: Proximal portion of the neuronal processes
Organism: Homo sapiens
Source: UniProt tissue, tissue

Members (2):
SNTG1, SNTG2